MNXR178228: Ferredoxin--nitrite reductase

Reaction: nitrite (MNXM107) + 6 Reduced-ferredoxins (MNXM681091) = 5 Oxidized-ferredoxins (MNXM588581) + NH4(+) (MNXM729302) + 2 H2O (WATER)
Not balanced or not checked.
Compounds:
- nitrite (MNXM107; chebi:16301), NO2, charge -1, SMILES O=N[O-]
- Reduced-ferredoxins (MNXM681091; seedM:cpd28082), Fe2S2*8, charge 5, SMILES [*][*][Fe+2]1([*][*])S[Fe+3]([*][*])([*][*])S1
- Oxidized-ferredoxins (MNXM588581; seedM:cpd27757), Fe2S2*8, charge 6, SMILES [*][*][Fe+3]1([*][*])S[Fe+3]([*][*])([*][*])S1
- NH4(+) (MNXM729302; chebi:28938), H4N, charge 1, SMILES [H][N+]([H])([H])[H]
- H2O (WATER; mnx:WATER), H2O, charge 0, SMILES [H]O[H]
EC numbers: 1.7.7.1 (ferredoxin--nitrite reductase)

The same reaction in each source database:
- ModelSEED rxn28197 (Ferredoxin--nitrite reductase; RXN-1161.d): 2 H2O + NH3 + 5 Oxidized-ferredoxins = 7 H+ + Nitrite + 6 Reduced-ferredoxins
